Ortholog: two-component system, OmpR family, response regulator ArlR
KEGG ortholog K18941
Symbol: arlR

Pathways:
* Two-component system (map02020)

Functional classification:
* KEGG Orthology (KO) > Brite Hierarchies > Protein families: signaling and cellular processes > Two-component system
* Two-component system > OmpR family > ArlS-ArlR (virulence regulation)

Genes in model organisms:
* Bacillus subtilis subsp. subtilis 168: ykoG

Cross-references:
* COG: COG0745
* GO: 0000156

References:
* Fournier B and Hooper DC. A new two-component regulatory system involved in adhesion, autolysis, and extracellular proteolytic activity of Staphylococcus aureus. J Bacteriol 182:3955-64 (2000) doi:10.1128/JB.182.14.3955-3964.2000
* Fournier B et al. Expression of the multidrug resistance transporter NorA from Staphylococcus aureus is modified by a two-component regulatory system. J Bacteriol 182:664-71 (2000) doi:10.1128/JB.182.3.664-671.2000
